Propanoate degradation in Saccharomyces cerevisiae (strain ATCC 204508 / S288c) (Baker's yeast)

Class: Organic acid metabolism

Member: Mitochondrial 2-methylisocitrate lyase ICL2, gene ICL2 (YPR006C), UniProt Q12031, EC 4.1.3.30
  (2S,3R)-3-hydroxybutane-1,2,3-tricarboxylate => pyruvate + succinate [RHEA:16809] PMID:11092862
  Location: Mitochondrion matrix
  Function: Catalyzes the formation of pyruvate and succinate from 2-methylisocitrate during the metabolism of endogenous propionyl-CoA. Does not act on isocitrate.
Member: Probable 2-methylcitrate dehydratase, gene PDH1 (YPR002W), UniProt Q12428, EC 4.2.1.79
  (2S,3S)-2-methylcitrate = 2-methyl-cis-aconitate + H2O [RHEA:17725]
  Evidence for the pathway: by similarity
